RPL35 (Homo sapiens): relations recorded in Comparative Toxicogenomics Database
Gene-to-gene relations here were derived automatically, often by joining two papers through a shared chemical. They need not mean that one gene acts on the other.

RPL35 has its expression controlled by FGF2 [PMID 37664457].
RPL35 has its state changed by AQP7 [PMID 11972053, 32406909]; AQP9 [PMID 11972053, 19341753, 32406909]; AS3MT [PMID 28537708, 32406909]; CTSL [PMID 23968587, 32406909]; GSTO1 [PMID 16930657, 32406909]; OGA; PNP [PMID 12928150, 19248796, 32406909]; SLCO1B1 [PMID 16479312, 32406909].
RPL35 is affected by 4,4'-sulfonyldiphenol [PMID 34186270]; Bisphenol B [PMID 34186270]; CD437 [PMID 12958071]; N(alpha)-methyl-L-tryptophan [PMID 31054353]; Zinc deficiency [PMID 18593933]; acrolein [PMID 32845096]; antimycin A [PMID 33512557]; arsenite(3-) [PMID 32406909]; artenimol; bisphenol A [PMID 34186270, 37567409, 37664457]; bisphenol F [PMID 34186270]; chloropicrin [PMID 26352163]; enzyme inhibitor [PMID 23301498]; ivermectin [PMID 32959892]; ozone [PMID 32845096]; pyrimidifen [PMID 33512557]; ribonucleotide; rotenone [PMID 33512557]; sodium arsenite [PMID 30528433]; sunitinib [PMID 31533062]; tebufenpyrad [PMID 33512557].
RPL35 is in a complex with G3BP1.